Organism: Homo sapiens

Regulation collected from pathway and interaction resources:
1. Signalling regulators without a cited paper, each inhibits [this gene product]: KIF22 [Wang]
2. AR (Androgen receptor) regulates transcription of [this gene product] [HTRIdb; PMID 20610535]
3. Binding partners, no direction known: [this gene product] [HINT, HuRI; PMID 34580980]

Intercellular roles and location: intracellular

Target: PPM1H
Identifier: Q9ULR3
Protein name: Protein phosphatase 1H